Curated chemical-gene interactions, Comparative Toxicogenomics Database
Organism: Danio rerio

Effects on cell and tissue processes:
- [bisphenol A affects carbohydrate metabolic process] which affects the abundance of the compound, in Tissues (PMID 36152365)
- [bisphenol B affects carbohydrate metabolic process] which affects the abundance of the compound, in Tissues (PMID 36152365)
- [bisphenol F affects carbohydrate metabolic process] which affects the abundance of the compound, in Tissues (PMID 36152365)
- [bisphenol S affects carbohydrate metabolic process] which affects the abundance of the compound, in Tissues (PMID 36152365)

Compound: Arabinose (MeSH D001089)
